Level of organisation: Organ
Component: process cell maturation (GO:0048469), object gamete (CL:0000300), action increased
Upstream events: Increased, serotonin (5-HT); Inhibition, 5-hydroxytryptamine transporter (5-HTT; SERT)
Downstream events: induced spawning

Name: Increased, oocyte maturation
Key event 1161, AOP-Wiki

Part of:
- 5-hydroxytryptamine transporter (5-HTT) inhibition leading to population increase (AOP 195, as key event)

How it works:
change in oocyte electrical state, initiation of the germinal vesicle break down (GVBD), and progression from prophase to metaphase [66, 69, 76, 82].

Taxonomic applicability:
bivalves

References:
Fong 1994, Hirai 1988, alvarado-alvarez 1996, Osanai 1988